COX-2 inhibitors on apoptosis
The Role of Cyclooxygenase-2 in Cell Proliferation and Cell Death in Human Malignancies. Cyril Sobolewski, et al. Int J Cell Biol. 2010;2010:215158. PMC2841246, Figure 4

Effects of COX-2 inhibitors on apoptosis. Apoptosis can be mainly mediated by two pathways: the mitochondrial, intrinsic, or stress-induced apoptosis, which is activated in response to damaging stresses and the extrinsic pathway, triggered by the binding of ligands to specific death receptors []. COX-2 inhibitors are able to modulate stress-induced apoptosis as well as extrinsic apoptosis in several cell types. In this picture, some examples of these interaction discussed in the text are presented for different cell types: LNCaP, prostate cancer; K562, chronic myeloid leukemia; HT29, colorectal cancer; SK-Hep 1 and HLE, human hepatocarcinoma cells; HepG2, hepatocarcinoma; Be17402, hepatocarcinoma; SMMC-7402, hepatocarcinoma; MG-63, osteosarcoma. Abbreviation: AIF: apoptosis-inducing factor; Bcl-2, B cell lymphoma 2; Bid, Bcl-2 interacting domain; Casp, caspase; Cyt, cytochrome C; DD, death domain; DED, death effector domain; DISC, death-inducing silencing complex; PI3K/PKB, phosphatidyl inositol-3 kinase/protein kinase B; FADD, Fas-associated death domain; GSH, glutathione; PTP, transition permeability pore; TNF, tumor necrosis factor; TRAIL, TNF-related-inducing-apoptosis-ligand.

Possible Homo sapiens genes, matched automatically to the figure's text: BAD, BAX, BID, DIABLO, CASP9, CASP3, CTNNB1, FADD
